Organism: Enterococcus faecalis (strain ATCC 700802 / V583)

Member: o-succinylbenzoate synthase, gene menC (EF_0450), UniProt Q838J7, EC 4.2.1.113, 5.1.1.-
  (1R,6R)-6-hydroxy-2-succinyl-cyclohexa-2,4-diene-1-carboxylate = 2-succinylbenzoate + H2O [RHEA:10196] PMID:24872444
  Cofactors: a divalent metal cation
  Evidence for the pathway: by sequence model
Member: 2-succinyl-5-enolpyruvyl-6-hydroxy-3-cyclohexene-1-carboxylate synthase, gene menD (EF_0448), UniProt Q838J9, EC 2.2.1.9
  isochorismate + 2-oxoglutarate + H(+) = 5-enolpyruvoyl-6-hydroxy-2-succinyl-cyclohex-3-ene-1-carboxylate + CO2 [RHEA:25593]
  Cofactors: Mg(2+), Mn(2+), thiamine diphosphate
  Function: Catalyzes the thiamine diphosphate-dependent decarboxylation of 2-oxoglutarate and the subsequent addition of the resulting succinic semialdehyde-thiamine pyrophosphate anion to isochorismate to yield 2-succinyl-5-enolpyruvyl-6-hydroxy-3-cyclohexene-1-carboxylate (SEPHCHC).
  Evidence for the pathway: by sequence model
Member: 2-succinylbenzoate--CoA ligase, gene menE (EF_0446), UniProt Q838K1, EC 6.2.1.26
  2-succinylbenzoate + ATP + CoA = 2-succinylbenzoyl-CoA + AMP + diphosphate [RHEA:17009]
  Evidence for the pathway: by sequence model

Pathway: menaquinone biosynthesis (quinol/quinone metabolism) in Enterococcus faecalis (strain ATCC 700802 / V583).
